Pathway: coenzyme A biosynthesis
Organism: Yersinia pestis

Class: Cofactor biosynthesis

Sub-pathway: CoA from (R)-pantothenate
Step 1 of 5: Pantothenate kinase, gene coaA (YPO3758), UniProt Q8ZAN6, EC 2.7.1.33
  (R)-pantothenate + ATP = (R)-4'-phosphopantothenate + ADP + H(+) [RHEA:16373]
  Location: Cytoplasm
  Evidence for the pathway: by sequence model
Step 4 of 5: Phosphopantetheine adenylyltransferase, gene coaD (YPO0053), UniProt Q8ZJN9, EC 2.7.7.3
  (R)-4'-phosphopantetheine + ATP + H(+) = 3'-dephospho-CoA + diphosphate [RHEA:19801]
  Cofactors: Mg(2+)
  Location: Cytoplasm
  Function: Reversibly transfers an adenylyl group from ATP to 4'-phosphopantetheine, yielding dephospho-CoA (dPCoA) and pyrophosphate.
  Evidence for the pathway: by sequence model
Step 5 of 5: Dephospho-CoA kinase, gene coaE (YPO3430), UniProt Q8ZBI0, EC 2.7.1.24
  3'-dephospho-CoA + ATP = ADP + CoA + H(+) [RHEA:18245]
  Location: Cytoplasm
  Function: Catalyzes the phosphorylation of the 3'-hydroxyl group of dephosphocoenzyme A to form coenzyme A.
  Evidence for the pathway: by sequence model
